Porphyromonas gingivalis O-LPS antigen biosynthesis

Organisms with evidence: Salmonella enterica subsp. enterica serovar Typhimurium, Sinorhizobium meliloti 1021
Source: MetaCyc
The source copy stores no step order; order and directions below are inferred from shared metabolites.

Steps:
1. UDP-α-D-galactose + di-trans,octa-cis-undecaprenyl phosphate => α-D-galactosyl-diphosphoundecaprenol + UMP (EC 2.7.8.6; 2.7.8.6-RXN)
   enzyme: undecaprenyl-phosphate galactose phosphotransferase [Salmonella enterica], encoded by rfbP (STM2082)
   enzyme: undecaprenyl-phosphate galactose phosphotransferase [Sinorhizobium meliloti], encoded by exoY (RB1069); located in inner membrane (sensu Gram-negative Bacteria)
2. dTDP-β-L-rhamnose + α-D-galactosyl-diphosphoundecaprenol => α-L-Rha-(1→3)-α-D-Gal-PP-Und + dTDP + H+ (EC 2.4.1.377; RXN-21844)
   enzyme: dTDP-Rha:alpha-D-Gal-diphosphoundecaprenol alpha-1,3-rhamnosyltransferase, gene not recorded
3. UDP-α-D-glucose + α-L-Rha-(1→3)-α-D-Gal-PP-Und => UDP + α-D-Glu-(1→4)-α-L-Rha-(1→3)-α-D-Gal-PP-Und + H+ (EC 2.4.1.-; RXN-22150)
   enzyme: UDP-glucose:alpha-L-Rha-(1,3)-alpha-D-Gal-PP-Und alpha-(1,4)-glucosyltransferase, gene not recorded
4. UDP-α-D-galactose + α-D-Glu-(1→4)-α-L-Rha-(1→3)-α-D-Gal-PP-Und => alpha-D-Gal-(1->6)-alpha-D-Glu-(1->4)-alpha-L-Rha-(1->3)-alpha-D-Gal-PP-Und + UDP + H+ (EC 2.4.1.-; RXN-22151)
   enzyme: UDP-galactose:alpha-D-Glu-(1,4)-alpha-L-Rha-(1,3)-alpha-D-Gal-PP-Und alpha-(1,6)-galactosyltransferase, gene not recorded
5. alpha-D-Gal-(1->6)-alpha-D-Glu-(1->4)-alpha-L-Rha-(1->3)-alpha-D-Gal-PP-Und + H+ [out] => alpha-D-Gal-(1->6)-alpha-D-Glu-(1->4)-alpha-L-Rha-(1->3)-alpha-D-Gal-PP-Und [out] + H+ (RXN-22152)
   enzyme: O antigen repeat unit flippase, gene not recorded
6. 2 alpha-D-Gal-(1->6)-alpha-D-Glu-(1->4)-alpha-L-Rha-(1->3)-alpha-D-Gal-PP-Und => Porphyromonas gingivalis W50 O antigen + di-trans,octa-cis-undecaprenyl diphosphate + H+ (EC 2.4.99.-; RXN-22153)
   enzyme: O antigen polymerase, gene not recorded
   follows step 4

Genes (2): rfbP, exoY

Identifier: PWY-8228
Pathway class: O-Antigen Biosynthesis
Expected taxonomic range: Bacteria
